Organism: Homo sapiens

Complexes listed under this subunit:
- Nucleosome: H2AX, H4C1, H3C1, H2BC15 [SIGNOR]
- Nucleosome: H4C1, H3C1, H2BC15, H2AJ [SIGNOR]
- Nucleosome: H2AX, H4C1, H3-4, H2BC15 [SIGNOR]
- Nucleosome: H4C1, H3-4, H2BC15, H2AJ [SIGNOR]
- Nucleosome: H2AX, H4C1, H3-7, H2BC15 [SIGNOR]
- Nucleosome: H4C1, H3-7, H2BC15, H2AJ [SIGNOR]
- Nucleosome: H2AX, H4C1, H3-5, H2BC15 [SIGNOR]
- Nucleosome: H4C1, H3-5, H2BC15, H2AJ [SIGNOR]
- Nucleosome: H3Y1, H2AX, H4C1, H2BC14 [SIGNOR]
- Nucleosome: H3Y1, H4C1, H2BC14, H2AJ [SIGNOR]
- Nucleosome: H3Y2, H2AX, H4C1, H2BC14 [SIGNOR]
- Nucleosome: H3Y2, H4C1, H2BC14, H2AJ [SIGNOR]
- Nucleosome: H2AX, H4C1, H3C1, H2BC14 [SIGNOR]
- Nucleosome: H4C1, H3C1, H2BC14, H2AJ [SIGNOR]
- Nucleosome: H2AX, H4C1, H3-4, H2BC14 [SIGNOR]
- Nucleosome: H4C1, H3-4, H2BC14, H2AJ [SIGNOR]
- Nucleosome: H2AX, H4C1, H3-7, H2BC14 [SIGNOR]
- Nucleosome: H4C1, H3-7, H2BC14, H2AJ [SIGNOR]
- Nucleosome: H2AX, H4C1, H3-5, H2BC14 [SIGNOR]
- Nucleosome: H4C1, H3-5, H2BC14, H2AJ [SIGNOR]
- Nucleosome: H3Y1, H2AX, H4C1, H2BC13 [SIGNOR]
- Nucleosome: H3Y1, H4C1, H2BC13, H2AJ [SIGNOR]
- Nucleosome: H3Y2, H2AX, H4C1, H2BC13 [SIGNOR]
- Nucleosome: H3Y2, H4C1, H2BC13, H2AJ [SIGNOR]
- Nucleosome: H2AX, H4C1, H3C1, H2BC13 [SIGNOR]
- Nucleosome: H4C1, H3C1, H2BC13, H2AJ [SIGNOR]
- Nucleosome: H2AX, H4C1, H3-4, H2BC13 [SIGNOR]
- Nucleosome: H4C1, H3-4, H2BC13, H2AJ [SIGNOR]
- Nucleosome: H2AX, H4C1, H3-7, H2BC13 [SIGNOR]
- Nucleosome: H4C1, H3-7, H2BC13, H2AJ [SIGNOR]
- Nucleosome: H2AX, H4C1, H3-5, H2BC13 [SIGNOR]
- Nucleosome: H4C1, H3-5, H2BC13, H2AJ [SIGNOR]
- Nucleosome: H2BK1, H2AC11, H3Y1, H4C1 [SIGNOR]
- Nucleosome: H2BK1, H3Y1, H4C1, H2AC20 [SIGNOR]
- Nucleosome: H2BK1, H3Y1, H4C1, H2AC18 [SIGNOR]
- Nucleosome: H2BK1, H3Y1, H4C1, H2AC25 [SIGNOR]
- Nucleosome: H2BK1, H3Y1, H4C1, H2AC21 [SIGNOR]
- Nucleosome: H2BK1, H3Y1, H4C1, H2AC12 [SIGNOR]
- Nucleosome: H2BK1, H3Y1, H4C1, H2AC14 [SIGNOR]
- Nucleosome: H2BK1, H2AC11, H3Y2, H4C1 [SIGNOR]
- Nucleosome: H2BK1, H3Y2, H4C1, H2AC20 [SIGNOR]
- Nucleosome: H2BK1, H3Y2, H4C1, H2AC18 [SIGNOR]
- Nucleosome: H2BK1, H3Y2, H4C1, H2AC25 [SIGNOR]
- Nucleosome: H2BK1, H3Y2, H4C1, H2AC21 [SIGNOR]
- Nucleosome: H2BK1, H3Y2, H4C1, H2AC12 [SIGNOR]
- Nucleosome: H2BK1, H3Y2, H4C1, H2AC14 [SIGNOR]
- Nucleosome: H2BK1, H2AC11, H4C1, H3C1 [SIGNOR]
- Nucleosome: H2BK1, H4C1, H3C1, H2AC20 [SIGNOR]
- Nucleosome: H2BK1, H4C1, H3C1, H2AC18 [SIGNOR]
- Nucleosome: H2BK1, H4C1, H3C1, H2AC25 [SIGNOR]
- Nucleosome: H2BK1, H4C1, H3C1, H2AC21 [SIGNOR]
- Nucleosome: H2BK1, H4C1, H3C1, H2AC12 [SIGNOR]
- Nucleosome: H2BK1, H4C1, H3C1, H2AC14 [SIGNOR]
- Nucleosome: H2BK1, H2AC4, H4C1, H3-3A [SIGNOR]
- Nucleosome: H2BK1, H2AZ1, H4C1, H3-3A [SIGNOR]
- Nucleosome: H2BK1, H2AB1, H4C1, H3-3A [SIGNOR]
- Nucleosome: H2BK1, H2AB2, H4C1, H3-3A [SIGNOR]
- Nucleosome: H2BK1, H2AC7, H4C1, H3-3A [SIGNOR]
- Nucleosome: H2BK1, H4C1, H3-3A, H2AZ2 [SIGNOR]
- Nucleosome: H2BK1, H4C1, H3-3A, H2AC6 [SIGNOR]
- Nucleosome: H2BK1, H4C1, H3-3A, H2AC1 [SIGNOR]
- Nucleosome: H2BK1, H2AC11, H4C1, H3-4 [SIGNOR]
- Nucleosome: H2BK1, H4C1, H3-4, H2AC20 [SIGNOR]
- Nucleosome: H2BK1, H4C1, H3-4, H2AC18 [SIGNOR]
- Nucleosome: H2BK1, H4C1, H3-4, H2AC25 [SIGNOR]
- Nucleosome: H2BK1, H4C1, H3-4, H2AC21 [SIGNOR]
- Nucleosome: H2BK1, H4C1, H3-4, H2AC12 [SIGNOR]
- Nucleosome: H2BK1, H4C1, H3-4, H2AC14 [SIGNOR]
- Nucleosome: H2BK1, H2AC11, H4C1, H3-7 [SIGNOR]
- Nucleosome: H2BK1, H4C1, H2AC20, H3-7 [SIGNOR]
- Nucleosome: H2BK1, H4C1, H3-7, H2AC18 [SIGNOR]
- Nucleosome: H2BK1, H4C1, H3-7, H2AC25 [SIGNOR]
- Nucleosome: H2BK1, H4C1, H3-7, H2AC21 [SIGNOR]
- Nucleosome: H2BK1, H4C1, H3-7, H2AC12 [SIGNOR]
- Nucleosome: H2BK1, H4C1, H3-7, H2AC14 [SIGNOR]
- Nucleosome: H2BK1, H2AC11, H4C1, H3-5 [SIGNOR]
- Nucleosome: H2BK1, H4C1, H2AC20, H3-5 [SIGNOR]
- Nucleosome: H2BK1, H4C1, H2AC18, H3-5 [SIGNOR]
- Nucleosome: H2BK1, H4C1, H3-5, H2AC25 [SIGNOR]
- Nucleosome: H2BK1, H4C1, H3-5, H2AC21 [SIGNOR]
- Nucleosome: H2BK1, H4C1, H3-5, H2AC12 [SIGNOR]
- Nucleosome: H2BK1, H4C1, H3-5, H2AC14 [SIGNOR]
- Nucleosome: H2BK1, H2AC4, H4C1, H3C15 [SIGNOR]
- Nucleosome: H2BK1, H2AZ1, H4C1, H3C15 [SIGNOR]
- Nucleosome: H2BK1, H2AB1, H4C1, H3C15 [SIGNOR]
- Nucleosome: H2BK1, H2AB2, H4C1, H3C15 [SIGNOR]
- Nucleosome: H2BK1, H2AC7, H4C1, H3C15 [SIGNOR]
- Nucleosome: H2BK1, H4C1, H3C15, H2AZ2 [SIGNOR]
- Nucleosome: H2BK1, H4C1, H3C15, H2AC6 [SIGNOR]
- Nucleosome: H2BK1, H4C1, H3C15, H2AC1 [SIGNOR]
- Nucleosome: H2BC12, H2AC4, H3Y1, H4C1 [SIGNOR]
- Nucleosome: H2BC12, H2AZ1, H3Y1, H4C1 [SIGNOR]
- Nucleosome: H2BC12, H2AB1, H3Y1, H4C1 [SIGNOR]
- Nucleosome: H2BC12, H2AB2, H3Y1, H4C1 [SIGNOR]
- Nucleosome: H2BC12, H3Y1, H2AC7, H4C1 [SIGNOR]
- Nucleosome: H2BC12, H3Y1, H4C1, H2AZ2 [SIGNOR]
- Nucleosome: H2BC12, H3Y1, H4C1, H2AC6 [SIGNOR]
- Nucleosome: H2BC12, H3Y1, H4C1, H2AC1 [SIGNOR]
- Nucleosome: H2BC12, H2AC4, H3Y2, H4C1 [SIGNOR]
- Nucleosome: H2BC12, H2AZ1, H3Y2, H4C1 [SIGNOR]
- Nucleosome: H2BC12, H2AB1, H3Y2, H4C1 [SIGNOR]
- Nucleosome: H2BC12, H2AB2, H3Y2, H4C1 [SIGNOR]
- Nucleosome: H2BC12, H3Y2, H2AC7, H4C1 [SIGNOR]
- Nucleosome: H2BC12, H3Y2, H4C1, H2AZ2 [SIGNOR]
- Nucleosome: H2BC12, H3Y2, H4C1, H2AC6 [SIGNOR]
- Nucleosome: H2BC12, H3Y2, H4C1, H2AC1 [SIGNOR]
- Nucleosome: H2BC12, H2AZ1, H4C1, H3C1 [SIGNOR]
- Nucleosome: H2BC12, H2AB1, H4C1, H3C1 [SIGNOR]
- Nucleosome: H2BC12, H2AB2, H4C1, H3C1 [SIGNOR]
- Nucleosome: H2BC12, H2AC7, H4C1, H3C1 [SIGNOR]
- Nucleosome: H2BC12, H4C1, H3C1, H2AZ2 [SIGNOR]
- Nucleosome: H2BC12, H4C1, H3C1, H2AC6 [SIGNOR]
- Nucleosome: H2BC12, H4C1, H3C1, H2AC1 [SIGNOR]
- Nucleosome: H2BC12, H2AX, H4C1, H3-3A [SIGNOR]
- Nucleosome: H2BC12, H4C1, H3-3A, H2AJ [SIGNOR]
- Nucleosome: H2BC12, H2AC4, H4C1, H3-4 [SIGNOR]
- Nucleosome: H2BC12, H2AZ1, H4C1, H3-4 [SIGNOR]
- Nucleosome: H2BC12, H2AB1, H4C1, H3-4 [SIGNOR]
- Nucleosome: H2BC12, H2AB2, H4C1, H3-4 [SIGNOR]
- Nucleosome: H2BC12, H2AC7, H4C1, H3-4 [SIGNOR]
- Nucleosome: H2BC12, H4C1, H3-4, H2AZ2 [SIGNOR]
- Nucleosome: H2BC12, H4C1, H3-4, H2AC6 [SIGNOR]
- Nucleosome: H2BC12, H4C1, H3-4, H2AC1 [SIGNOR]
- Nucleosome: H2BC12, H2AC4, H4C1, H3-7 [SIGNOR]
- Nucleosome: H2BC12, H2AZ1, H4C1, H3-7 [SIGNOR]
- Nucleosome: H2BC12, H2AB1, H4C1, H3-7 [SIGNOR]
- Nucleosome: H2BC12, H2AB2, H4C1, H3-7 [SIGNOR]
- Nucleosome: H2BC12, H2AC7, H4C1, H3-7 [SIGNOR]
- Nucleosome: H2BC12, H4C1, H3-7, H2AZ2 [SIGNOR]
- Nucleosome: H2BC12, H4C1, H3-7, H2AC6 [SIGNOR]
- Nucleosome: H2BC12, H4C1, H3-7, H2AC1 [SIGNOR]
- Nucleosome: H2BC12, H2AC4, H4C1, H3-5 [SIGNOR]
- Nucleosome: H2BC12, H2AZ1, H4C1, H3-5 [SIGNOR]
- Nucleosome: H2BC12, H2AB1, H4C1, H3-5 [SIGNOR]
- Nucleosome: H2BC12, H2AB2, H4C1, H3-5 [SIGNOR]
- Nucleosome: H2BC12, H2AC7, H4C1, H3-5 [SIGNOR]
- Nucleosome: H2BC12, H4C1, H3-5, H2AZ2 [SIGNOR]
- Nucleosome: H2BC12, H4C1, H3-5, H2AC6 [SIGNOR]
- Nucleosome: H2BC12, H4C1, H3-5, H2AC1 [SIGNOR]
- Nucleosome: H2BC12, H2AX, H4C1, H3C15 [SIGNOR]
- Nucleosome: H2BC12, H4C1, H3C15, H2AJ [SIGNOR]
- Nucleosome: H2BC11, H2AZ1, H3Y1, H4C1 [SIGNOR]
- Nucleosome: H2BC11, H2AB1, H3Y1, H4C1 [SIGNOR]
- Nucleosome: H2BC11, H2AB2, H3Y1, H4C1 [SIGNOR]
- Nucleosome: H2BC11, H3Y1, H2AC7, H4C1 [SIGNOR]
- Nucleosome: H2BC11, H3Y1, H4C1, H2AZ2 [SIGNOR]
- Nucleosome: H2BC11, H3Y1, H4C1, H2AC6 [SIGNOR]
- Nucleosome: H2BC11, H3Y1, H4C1, H2AC1 [SIGNOR]
- Nucleosome: H2AC4, H2BC11, H3Y2, H4C1 [SIGNOR]
- Nucleosome: H2BC11, H2AZ1, H3Y2, H4C1 [SIGNOR]
- Nucleosome: H2BC11, H2AB1, H3Y2, H4C1 [SIGNOR]
- Nucleosome: H2BC11, H2AB2, H3Y2, H4C1 [SIGNOR]
- Nucleosome: H2BC11, H3Y2, H2AC7, H4C1 [SIGNOR]
- Nucleosome: H2BC11, H3Y2, H4C1, H2AZ2 [SIGNOR]
- Nucleosome: H2BC11, H3Y2, H4C1, H2AC6 [SIGNOR]
- Nucleosome: H2BC11, H3Y2, H4C1, H2AC1 [SIGNOR]
- Nucleosome: H2BC11, H2AB1, H4C1, H3C1 [SIGNOR]
- Nucleosome: H2BC11, H2AB2, H4C1, H3C1 [SIGNOR]
- Nucleosome: H2BC11, H2AC7, H4C1, H3C1 [SIGNOR]
- Nucleosome: H2BC11, H4C1, H3C1, H2AC6 [SIGNOR]
- Nucleosome: H2BC11, H4C1, H3C1, H2AC1 [SIGNOR]
- Nucleosome: H2BC11, H2AX, H4C1, H3-3A [SIGNOR]
- Nucleosome: H2BC11, H4C1, H3-3A, H2AJ [SIGNOR]
- Nucleosome: H2BC11, H2AZ1, H4C1, H3-4 [SIGNOR]
- Nucleosome: H2BC11, H2AB1, H4C1, H3-4 [SIGNOR]
- Nucleosome: H2BC11, H2AB2, H4C1, H3-4 [SIGNOR]
- Nucleosome: H2BC11, H2AC7, H4C1, H3-4 [SIGNOR]
- Nucleosome: H2BC11, H4C1, H3-4, H2AZ2 [SIGNOR]
- Nucleosome: H2BC11, H4C1, H3-4, H2AC6 [SIGNOR]
- Nucleosome: H2BC11, H4C1, H3-4, H2AC1 [SIGNOR]
- Nucleosome: H2AC4, H2BC11, H4C1, H3-7 [SIGNOR]
- Nucleosome: H2BC11, H2AZ1, H4C1, H3-7 [SIGNOR]
- Nucleosome: H2BC11, H2AB1, H4C1, H3-7 [SIGNOR]
- Nucleosome: H2BC11, H2AB2, H4C1, H3-7 [SIGNOR]
- Nucleosome: H2BC11, H2AC7, H4C1, H3-7 [SIGNOR]
- Nucleosome: H2BC11, H4C1, H3-7, H2AZ2 [SIGNOR]
- Nucleosome: H2BC11, H4C1, H3-7, H2AC6 [SIGNOR]
- Nucleosome: H2BC11, H4C1, H3-7, H2AC1 [SIGNOR]
- Nucleosome: H2BC11, H2AZ1, H4C1, H3-5 [SIGNOR]
- Nucleosome: H2BC11, H2AB1, H4C1, H3-5 [SIGNOR]
- Nucleosome: H2BC11, H2AB2, H4C1, H3-5 [SIGNOR]
- Nucleosome: H2BC11, H2AC7, H4C1, H3-5 [SIGNOR]
- Nucleosome: H2BC11, H4C1, H3-5, H2AZ2 [SIGNOR]
- Nucleosome: H2BC11, H4C1, H3-5, H2AC6 [SIGNOR]
- Nucleosome: H2BC11, H4C1, H3-5, H2AC1 [SIGNOR]
- Nucleosome: H2BC11, H2AX, H4C1, H3C15 [SIGNOR]
- Nucleosome: H2BC11, H4C1, H3C15, H2AJ [SIGNOR]
- Nucleosome: H2AC11, H2BW2, H3Y1, H4C1 [SIGNOR]
- Nucleosome: H2BW2, H3Y1, H4C1, H2AC20 [SIGNOR]
- Nucleosome: H2BW2, H3Y1, H4C1, H2AC18 [SIGNOR]
- Nucleosome: H2BW2, H3Y1, H4C1, H2AC25 [SIGNOR]
- Nucleosome: H2BW2, H3Y1, H4C1, H2AC21 [SIGNOR]
- Nucleosome: H2BW2, H3Y1, H4C1, H2AC12 [SIGNOR]
- Nucleosome: H2BW2, H3Y1, H4C1, H2AC14 [SIGNOR]
- Nucleosome: H2AC11, H2BW2, H3Y2, H4C1 [SIGNOR]
- Nucleosome: H2BW2, H3Y2, H4C1, H2AC20 [SIGNOR]
- Nucleosome: H2BW2, H3Y2, H4C1, H2AC18 [SIGNOR]
- Nucleosome: H2BW2, H3Y2, H4C1, H2AC25 [SIGNOR]
- Nucleosome: H2BW2, H3Y2, H4C1, H2AC21 [SIGNOR]
- Nucleosome: H2BW2, H3Y2, H4C1, H2AC12 [SIGNOR]
- Nucleosome: H2BW2, H3Y2, H4C1, H2AC14 [SIGNOR]
- Nucleosome: H2AC11, H2BW2, H4C1, H3C1 [SIGNOR]
- Nucleosome: H2BW2, H4C1, H3C1, H2AC20 [SIGNOR]
- Nucleosome: H2BW2, H4C1, H3C1, H2AC18 [SIGNOR]
- Nucleosome: H2BW2, H4C1, H3C1, H2AC25 [SIGNOR]
- Nucleosome: H2BW2, H4C1, H3C1, H2AC21 [SIGNOR]
- Nucleosome: H2BW2, H4C1, H3C1, H2AC12 [SIGNOR]
- Nucleosome: H2BW2, H4C1, H3C1, H2AC14 [SIGNOR]
- Nucleosome: H2AC4, H2BW2, H4C1, H3-3A [SIGNOR]
- Nucleosome: H2AZ1, H2BW2, H4C1, H3-3A [SIGNOR]
- Nucleosome: H2BW2, H2AB1, H4C1, H3-3A [SIGNOR]
- Nucleosome: H2BW2, H2AB2, H4C1, H3-3A [SIGNOR]
- Nucleosome: H2BW2, H2AC7, H4C1, H3-3A [SIGNOR]
- Nucleosome: H2BW2, H4C1, H3-3A, H2AZ2 [SIGNOR]
- Nucleosome: H2BW2, H4C1, H3-3A, H2AC6 [SIGNOR]
- Nucleosome: H2BW2, H4C1, H3-3A, H2AC1 [SIGNOR]
- Nucleosome: H2AC11, H2BW2, H4C1, H3-4 [SIGNOR]
- Nucleosome: H2BW2, H4C1, H3-4, H2AC20 [SIGNOR]
- Nucleosome: H2BW2, H4C1, H3-4, H2AC18 [SIGNOR]
- Nucleosome: H2BW2, H4C1, H3-4, H2AC25 [SIGNOR]
- Nucleosome: H2BW2, H4C1, H3-4, H2AC21 [SIGNOR]
- Nucleosome: H2BW2, H4C1, H3-4, H2AC12 [SIGNOR]
- Nucleosome: H2BW2, H4C1, H3-4, H2AC14 [SIGNOR]
- Nucleosome: H2AC11, H2BW2, H4C1, H3-7 [SIGNOR]
- Nucleosome: H2BW2, H4C1, H2AC20, H3-7 [SIGNOR]
- Nucleosome: H2BW2, H4C1, H3-7, H2AC18 [SIGNOR]
- Nucleosome: H2BW2, H4C1, H3-7, H2AC25 [SIGNOR]
- Nucleosome: H2BW2, H4C1, H3-7, H2AC21 [SIGNOR]
- Nucleosome: H2BW2, H4C1, H3-7, H2AC12 [SIGNOR]
- Nucleosome: H2BW2, H4C1, H3-7, H2AC14 [SIGNOR]
- Nucleosome: H2AC11, H2BW2, H4C1, H3-5 [SIGNOR]
- Nucleosome: H2BW2, H4C1, H2AC20, H3-5 [SIGNOR]
- Nucleosome: H2BW2, H4C1, H2AC18, H3-5 [SIGNOR]
- Nucleosome: H2BW2, H4C1, H3-5, H2AC25 [SIGNOR]
- Nucleosome: H2BW2, H4C1, H3-5, H2AC21 [SIGNOR]
- Nucleosome: H2BW2, H4C1, H3-5, H2AC12 [SIGNOR]
- Nucleosome: H2BW2, H4C1, H3-5, H2AC14 [SIGNOR]
- Nucleosome: H2AC4, H2BW2, H4C1, H3C15 [SIGNOR]
- Nucleosome: H2AZ1, H2BW2, H4C1, H3C15 [SIGNOR]
- Nucleosome: H2BW2, H2AB1, H4C1, H3C15 [SIGNOR]
- Nucleosome: H2BW2, H2AB2, H4C1, H3C15 [SIGNOR]
- Nucleosome: H2BW2, H2AC7, H4C1, H3C15 [SIGNOR]
- Nucleosome: H2BW2, H4C1, H3C15, H2AZ2 [SIGNOR]
- Nucleosome: H2BW2, H4C1, H3C15, H2AC6 [SIGNOR]
- Nucleosome: H2BW2, H4C1, H3C15, H2AC1 [SIGNOR]
- Nucleosome: H2AC4, H3Y1, H2BC17, H4C1 [SIGNOR]
- Nucleosome: H2AZ1, H3Y1, H2BC17, H4C1 [SIGNOR]
- Nucleosome: H2AB1, H3Y1, H2BC17, H4C1 [SIGNOR]
- Nucleosome: H2AB2, H3Y1, H2BC17, H4C1 [SIGNOR]
- Nucleosome: H3Y1, H2AC7, H2BC17, H4C1 [SIGNOR]
- Nucleosome: H3Y1, H2BC17, H4C1, H2AZ2 [SIGNOR]
- Nucleosome: H3Y1, H2BC17, H4C1, H2AC6 [SIGNOR]
- Nucleosome: H3Y1, H2BC17, H4C1, H2AC1 [SIGNOR]
- Nucleosome: H2AC4, H3Y2, H2BC17, H4C1 [SIGNOR]
- Nucleosome: H2AZ1, H3Y2, H2BC17, H4C1 [SIGNOR]
- Nucleosome: H2AB1, H3Y2, H2BC17, H4C1 [SIGNOR]
- Nucleosome: H2AB2, H3Y2, H2BC17, H4C1 [SIGNOR]
- Nucleosome: H3Y2, H2AC7, H2BC17, H4C1 [SIGNOR]
- Nucleosome: H3Y2, H2BC17, H4C1, H2AZ2 [SIGNOR]
- Nucleosome: H3Y2, H2BC17, H4C1, H2AC6 [SIGNOR]
- Nucleosome: H3Y2, H2BC17, H4C1, H2AC1 [SIGNOR]
- Nucleosome: H2AC4, H2BC17, H4C1, H3C1 [SIGNOR]
- Nucleosome: H2AZ1, H2BC17, H4C1, H3C1 [SIGNOR]
- Nucleosome: H2AB1, H2BC17, H4C1, H3C1 [SIGNOR]
- Nucleosome: H2AB2, H2BC17, H4C1, H3C1 [SIGNOR]
- Nucleosome: H2AC7, H2BC17, H4C1, H3C1 [SIGNOR]
- Nucleosome: H2BC17, H4C1, H3C1, H2AZ2 [SIGNOR]
- Nucleosome: H2BC17, H4C1, H3C1, H2AC6 [SIGNOR]
- Nucleosome: H2BC17, H4C1, H3C1, H2AC1 [SIGNOR]
- Nucleosome: H2AX, H2BC17, H4C1, H3-3A [SIGNOR]
- Nucleosome: H2BC17, H4C1, H3-3A, H2AJ [SIGNOR]
- Nucleosome: H2AC4, H2BC17, H4C1, H3-4 [SIGNOR]
- Nucleosome: H2AZ1, H2BC17, H4C1, H3-4 [SIGNOR]
- Nucleosome: H2AB1, H2BC17, H4C1, H3-4 [SIGNOR]
- Nucleosome: H2AB2, H2BC17, H4C1, H3-4 [SIGNOR]
- Nucleosome: H2AC7, H2BC17, H4C1, H3-4 [SIGNOR]
- Nucleosome: H2BC17, H4C1, H3-4, H2AZ2 [SIGNOR]
- Nucleosome: H2BC17, H4C1, H3-4, H2AC6 [SIGNOR]
- Nucleosome: H2BC17, H4C1, H3-4, H2AC1 [SIGNOR]
- Nucleosome: H2AC4, H2BC17, H4C1, H3-7 [SIGNOR]
- Nucleosome: H2AZ1, H2BC17, H4C1, H3-7 [SIGNOR]
- Nucleosome: H2AB1, H2BC17, H4C1, H3-7 [SIGNOR]
- Nucleosome: H2AB2, H2BC17, H4C1, H3-7 [SIGNOR]
- Nucleosome: H2AC7, H2BC17, H4C1, H3-7 [SIGNOR]
- Nucleosome: H2BC17, H4C1, H3-7, H2AZ2 [SIGNOR]
- Nucleosome: H2BC17, H4C1, H3-7, H2AC6 [SIGNOR]
- Nucleosome: H2BC17, H4C1, H3-7, H2AC1 [SIGNOR]
- Nucleosome: H2AC4, H2BC17, H4C1, H3-5 [SIGNOR]
- Nucleosome: H2AZ1, H2BC17, H4C1, H3-5 [SIGNOR]
- Nucleosome: H2AB1, H2BC17, H4C1, H3-5 [SIGNOR]
- Nucleosome: H2AB2, H2BC17, H4C1, H3-5 [SIGNOR]
- Nucleosome: H2AC7, H2BC17, H4C1, H3-5 [SIGNOR]
- Nucleosome: H2BC17, H4C1, H3-5, H2AZ2 [SIGNOR]
- Nucleosome: H2BC17, H4C1, H3-5, H2AC6 [SIGNOR]
- Nucleosome: H2BC17, H4C1, H3-5, H2AC1 [SIGNOR]
- Nucleosome: H2AX, H2BC17, H4C1, H3C15 [SIGNOR]
- Nucleosome: H2BC17, H4C1, H3C15, H2AJ [SIGNOR]
- Nucleosome: H2AC11, H3Y1, H2BC3, H4C1 [SIGNOR]
- Nucleosome: H3Y1, H2BC3, H4C1, H2AC20 [SIGNOR]
- Nucleosome: H3Y1, H2BC3, H4C1, H2AC18 [SIGNOR]
- Nucleosome: H3Y1, H2BC3, H4C1, H2AC25 [SIGNOR]
- Nucleosome: H3Y1, H2BC3, H4C1, H2AC21 [SIGNOR]
- Nucleosome: H3Y1, H2BC3, H4C1, H2AC12 [SIGNOR]
- Nucleosome: H3Y1, H2BC3, H4C1, H2AC14 [SIGNOR]
- Nucleosome: H2AC11, H3Y2, H2BC3, H4C1 [SIGNOR]
- Nucleosome: H3Y2, H2BC3, H4C1, H2AC20 [SIGNOR]
- Nucleosome: H3Y2, H2BC3, H4C1, H2AC18 [SIGNOR]
- Nucleosome: H3Y2, H2BC3, H4C1, H2AC25 [SIGNOR]
- Nucleosome: H3Y2, H2BC3, H4C1, H2AC21 [SIGNOR]
- Nucleosome: H3Y2, H2BC3, H4C1, H2AC12 [SIGNOR]
- Nucleosome: H3Y2, H2BC3, H4C1, H2AC14 [SIGNOR]
- Nucleosome: H2AC11, H2BC3, H4C1, H3C1 [SIGNOR]
- Nucleosome: H2BC3, H4C1, H3C1, H2AC20 [SIGNOR]
- Nucleosome: H2BC3, H4C1, H3C1, H2AC18 [SIGNOR]
- Nucleosome: H2BC3, H4C1, H3C1, H2AC25 [SIGNOR]
- Nucleosome: H2BC3, H4C1, H3C1, H2AC21 [SIGNOR]
- Nucleosome: H2BC3, H4C1, H3C1, H2AC12 [SIGNOR]
- Nucleosome: H2BC3, H4C1, H3C1, H2AC14 [SIGNOR]
- Nucleosome: H2AC4, H2BC3, H4C1, H3-3A [SIGNOR]
- Nucleosome: H2AZ1, H2BC3, H4C1, H3-3A [SIGNOR]
- Nucleosome: H2AB1, H2BC3, H4C1, H3-3A [SIGNOR]
- Nucleosome: H2AB2, H2BC3, H4C1, H3-3A [SIGNOR]
- Nucleosome: H2AC7, H2BC3, H4C1, H3-3A [SIGNOR]
- Nucleosome: H2BC3, H4C1, H3-3A, H2AZ2 [SIGNOR]
- Nucleosome: H2BC3, H4C1, H3-3A, H2AC6 [SIGNOR]
- Nucleosome: H2BC3, H4C1, H3-3A, H2AC1 [SIGNOR]
- Nucleosome: H2AC11, H2BC3, H4C1, H3-4 [SIGNOR]
- Nucleosome: H2BC3, H4C1, H3-4, H2AC20 [SIGNOR]
- Nucleosome: H2BC3, H4C1, H3-4, H2AC18 [SIGNOR]
- Nucleosome: H2BC3, H4C1, H3-4, H2AC25 [SIGNOR]
- Nucleosome: H2BC3, H4C1, H3-4, H2AC21 [SIGNOR]
- Nucleosome: H2BC3, H4C1, H3-4, H2AC12 [SIGNOR]
- Nucleosome: H2BC3, H4C1, H3-4, H2AC14 [SIGNOR]
- Nucleosome: H2AC11, H2BC3, H4C1, H3-7 [SIGNOR]
- Nucleosome: H2BC3, H4C1, H2AC20, H3-7 [SIGNOR]
- Nucleosome: H2BC3, H4C1, H3-7, H2AC18 [SIGNOR]
- Nucleosome: H2BC3, H4C1, H3-7, H2AC25 [SIGNOR]
- Nucleosome: H2BC3, H4C1, H3-7, H2AC21 [SIGNOR]
- Nucleosome: H2BC3, H4C1, H3-7, H2AC12 [SIGNOR]
- Nucleosome: H2BC3, H4C1, H3-7, H2AC14 [SIGNOR]
- Nucleosome: H2AC11, H2BC3, H4C1, H3-5 [SIGNOR]
- Nucleosome: H2BC3, H4C1, H2AC20, H3-5 [SIGNOR]
- Nucleosome: H2BC3, H4C1, H2AC18, H3-5 [SIGNOR]
- Nucleosome: H2BC3, H4C1, H3-5, H2AC25 [SIGNOR]
- Nucleosome: H2BC3, H4C1, H3-5, H2AC21 [SIGNOR]
- Nucleosome: H2BC3, H4C1, H3-5, H2AC12 [SIGNOR]
- Nucleosome: H2BC3, H4C1, H3-5, H2AC14 [SIGNOR]
- Nucleosome: H2AC4, H2BC3, H4C1, H3C15 [SIGNOR]
- Nucleosome: H2AZ1, H2BC3, H4C1, H3C15 [SIGNOR]
- Nucleosome: H2AB1, H2BC3, H4C1, H3C15 [SIGNOR]
- Nucleosome: H2AB2, H2BC3, H4C1, H3C15 [SIGNOR]
- Nucleosome: H2AC7, H2BC3, H4C1, H3C15 [SIGNOR]
- Nucleosome: H2BC3, H4C1, H3C15, H2AZ2 [SIGNOR]
- Nucleosome: H2BC3, H4C1, H3C15, H2AC6 [SIGNOR]
- Nucleosome: H2BC3, H4C1, H3C15, H2AC1 [SIGNOR]
- Nucleosome: H3Y1, H2AX, H2BC12L, H4C1 [SIGNOR]
- Nucleosome: H3Y1, H2BC12L, H4C1, H2AJ [SIGNOR]
- Nucleosome: H3Y2, H2AX, H2BC12L, H4C1 [SIGNOR]
- Nucleosome: H3Y2, H2BC12L, H4C1, H2AJ [SIGNOR]
- Nucleosome: H2AX, H2BC12L, H4C1, H3C1 [SIGNOR]
- Nucleosome: H2BC12L, H4C1, H3C1, H2AJ [SIGNOR]
- Nucleosome: H2AX, H2BC12L, H4C1, H3-4 [SIGNOR]
- Nucleosome: H2BC12L, H4C1, H3-4, H2AJ [SIGNOR]
- Nucleosome: H2AX, H2BC12L, H4C1, H3-7 [SIGNOR]
- Nucleosome: H2BC12L, H4C1, H3-7, H2AJ [SIGNOR]
- Nucleosome: H2AX, H2BC12L, H4C1, H3-5 [SIGNOR]
- Nucleosome: H2BC12L, H4C1, H3-5, H2AJ [SIGNOR]
- Nucleosome: H2AC11, H3Y1, H2BC5, H4C1 [SIGNOR]
- Nucleosome: H3Y1, H2BC5, H4C1, H2AC20 [SIGNOR]
- Nucleosome: H3Y1, H2BC5, H4C1, H2AC18 [SIGNOR]
- Nucleosome: H3Y1, H2BC5, H4C1, H2AC25 [SIGNOR]
- Nucleosome: H3Y1, H2BC5, H4C1, H2AC21 [SIGNOR]
- Nucleosome: H3Y1, H2BC5, H4C1, H2AC12 [SIGNOR]
- Nucleosome: H3Y1, H2BC5, H4C1, H2AC14 [SIGNOR]
- Nucleosome: H2AC11, H3Y2, H2BC5, H4C1 [SIGNOR]
- Nucleosome: H3Y2, H2BC5, H4C1, H2AC20 [SIGNOR]
- Nucleosome: H3Y2, H2BC5, H4C1, H2AC18 [SIGNOR]
- Nucleosome: H3Y2, H2BC5, H4C1, H2AC25 [SIGNOR]
- Nucleosome: H3Y2, H2BC5, H4C1, H2AC21 [SIGNOR]
- Nucleosome: H3Y2, H2BC5, H4C1, H2AC12 [SIGNOR]
- Nucleosome: H3Y2, H2BC5, H4C1, H2AC14 [SIGNOR]
- Nucleosome: H2AC11, H2BC5, H4C1, H3C1 [SIGNOR]
- Nucleosome: H2BC5, H4C1, H3C1, H2AC20 [SIGNOR]
- Nucleosome: H2BC5, H4C1, H3C1, H2AC18 [SIGNOR]
- Nucleosome: H2BC5, H4C1, H3C1, H2AC25 [SIGNOR]
- Nucleosome: H2BC5, H4C1, H3C1, H2AC21 [SIGNOR]
- Nucleosome: H2BC5, H4C1, H3C1, H2AC12 [SIGNOR]
- Nucleosome: H2BC5, H4C1, H3C1, H2AC14 [SIGNOR]
- Nucleosome: H2AC4, H2BC5, H4C1, H3-3A [SIGNOR]
- Nucleosome: H2AZ1, H2BC5, H4C1, H3-3A [SIGNOR]
- Nucleosome: H2AB1, H2BC5, H4C1, H3-3A [SIGNOR]
- Nucleosome: H2AB2, H2BC5, H4C1, H3-3A [SIGNOR]
- Nucleosome: H2AC7, H2BC5, H4C1, H3-3A [SIGNOR]
- Nucleosome: H2BC5, H4C1, H3-3A, H2AZ2 [SIGNOR]
- Nucleosome: H2BC5, H4C1, H3-3A, H2AC6 [SIGNOR]
- Nucleosome: H2BC5, H4C1, H3-3A, H2AC1 [SIGNOR]
- Nucleosome: H2AC11, H2BC5, H4C1, H3-4 [SIGNOR]
- Nucleosome: H2BC5, H4C1, H3-4, H2AC20 [SIGNOR]
- Nucleosome: H2BC5, H4C1, H3-4, H2AC18 [SIGNOR]
- Nucleosome: H2BC5, H4C1, H3-4, H2AC25 [SIGNOR]
- Nucleosome: H2BC5, H4C1, H3-4, H2AC21 [SIGNOR]
- Nucleosome: H2BC5, H4C1, H3-4, H2AC12 [SIGNOR]
- Nucleosome: H2BC5, H4C1, H3-4, H2AC14 [SIGNOR]
- Nucleosome: H2AC11, H2BC5, H4C1, H3-7 [SIGNOR]
- Nucleosome: H2BC5, H4C1, H2AC20, H3-7 [SIGNOR]
- Nucleosome: H2BC5, H4C1, H3-7, H2AC18 [SIGNOR]
- Nucleosome: H2BC5, H4C1, H3-7, H2AC25 [SIGNOR]
- Nucleosome: H2BC5, H4C1, H3-7, H2AC21 [SIGNOR]
- Nucleosome: H2BC5, H4C1, H3-7, H2AC12 [SIGNOR]
- Nucleosome: H2BC5, H4C1, H3-7, H2AC14 [SIGNOR]
- Nucleosome: H2AC11, H2BC5, H4C1, H3-5 [SIGNOR]
- Nucleosome: H2BC5, H4C1, H2AC20, H3-5 [SIGNOR]
- Nucleosome: H2BC5, H4C1, H2AC18, H3-5 [SIGNOR]
- Nucleosome: H2BC5, H4C1, H3-5, H2AC25 [SIGNOR]
- Nucleosome: H2BC5, H4C1, H3-5, H2AC21 [SIGNOR]
- Nucleosome: H2BC5, H4C1, H3-5, H2AC12 [SIGNOR]
- Nucleosome: H2BC5, H4C1, H3-5, H2AC14 [SIGNOR]
- Nucleosome: H2AC4, H2BC5, H4C1, H3C15 [SIGNOR]
- Nucleosome: H2AZ1, H2BC5, H4C1, H3C15 [SIGNOR]
- Nucleosome: H2AB1, H2BC5, H4C1, H3C15 [SIGNOR]
- Nucleosome: H2AB2, H2BC5, H4C1, H3C15 [SIGNOR]
- Nucleosome: H2AC7, H2BC5, H4C1, H3C15 [SIGNOR]
- Nucleosome: H2BC5, H4C1, H3C15, H2AZ2 [SIGNOR]
- Nucleosome: H2BC5, H4C1, H3C15, H2AC6 [SIGNOR]
- Nucleosome: H2BC5, H4C1, H3C15, H2AC1 [SIGNOR]
- Nucleosome: H2AC11, H3Y1, H4C1, H2BC4 [SIGNOR]
- Nucleosome: H3Y1, H4C1, H2BC4, H2AC20 [SIGNOR]
- Nucleosome: H3Y1, H4C1, H2BC4, H2AC18 [SIGNOR]
- Nucleosome: H3Y1, H4C1, H2BC4, H2AC25 [SIGNOR]
- Nucleosome: H3Y1, H4C1, H2BC4, H2AC21 [SIGNOR]
- Nucleosome: H3Y1, H4C1, H2BC4, H2AC12 [SIGNOR]
- Nucleosome: H3Y1, H4C1, H2BC4, H2AC14 [SIGNOR]
- Nucleosome: H2AC11, H3Y2, H4C1, H2BC4 [SIGNOR]
- Nucleosome: H3Y2, H4C1, H2BC4, H2AC20 [SIGNOR]
- Nucleosome: H3Y2, H4C1, H2BC4, H2AC18 [SIGNOR]
- Nucleosome: H3Y2, H4C1, H2BC4, H2AC25 [SIGNOR]
- Nucleosome: H3Y2, H4C1, H2BC4, H2AC21 [SIGNOR]
- Nucleosome: H3Y2, H4C1, H2BC4, H2AC12 [SIGNOR]
- Nucleosome: H3Y2, H4C1, H2BC4, H2AC14 [SIGNOR]
- Nucleosome: H2AC11, H4C1, H2BC4, H3C1 [SIGNOR]
- Nucleosome: H4C1, H2BC4, H3C1, H2AC20 [SIGNOR]
- Nucleosome: H4C1, H2BC4, H3C1, H2AC18 [SIGNOR]
- Nucleosome: H4C1, H2BC4, H3C1, H2AC25 [SIGNOR]
- Nucleosome: H4C1, H2BC4, H3C1, H2AC21 [SIGNOR]
- Nucleosome: H4C1, H2BC4, H3C1, H2AC12 [SIGNOR]
- Nucleosome: H4C1, H2BC4, H3C1, H2AC14 [SIGNOR]
- Nucleosome: H2AC4, H4C1, H2BC4, H3-3A [SIGNOR]
- Nucleosome: H2AZ1, H4C1, H2BC4, H3-3A [SIGNOR]
- Nucleosome: H2AB1, H4C1, H2BC4, H3-3A [SIGNOR]
- Nucleosome: H2AB2, H4C1, H2BC4, H3-3A [SIGNOR]
- Nucleosome: H2AC7, H4C1, H2BC4, H3-3A [SIGNOR]
- Nucleosome: H4C1, H2BC4, H3-3A, H2AZ2 [SIGNOR]
- Nucleosome: H4C1, H2BC4, H3-3A, H2AC6 [SIGNOR]
- Nucleosome: H4C1, H2BC4, H3-3A, H2AC1 [SIGNOR]
- Nucleosome: H2AC11, H4C1, H2BC4, H3-4 [SIGNOR]
- Nucleosome: H4C1, H2BC4, H3-4, H2AC20 [SIGNOR]
- Nucleosome: H4C1, H2BC4, H3-4, H2AC18 [SIGNOR]
- Nucleosome: H4C1, H2BC4, H3-4, H2AC25 [SIGNOR]
- Nucleosome: H4C1, H2BC4, H3-4, H2AC21 [SIGNOR]
- Nucleosome: H4C1, H2BC4, H3-4, H2AC12 [SIGNOR]
- Nucleosome: H4C1, H2BC4, H3-4, H2AC14 [SIGNOR]
- Nucleosome: H2AC11, H4C1, H2BC4, H3-7 [SIGNOR]
- Nucleosome: H4C1, H2BC4, H2AC20, H3-7 [SIGNOR]
- Nucleosome: H4C1, H2BC4, H3-7, H2AC18 [SIGNOR]
- Nucleosome: H4C1, H2BC4, H3-7, H2AC25 [SIGNOR]
- Nucleosome: H4C1, H2BC4, H3-7, H2AC21 [SIGNOR]
- Nucleosome: H4C1, H2BC4, H3-7, H2AC12 [SIGNOR]
- Nucleosome: H4C1, H2BC4, H3-7, H2AC14 [SIGNOR]
- Nucleosome: H2AC11, H4C1, H2BC4, H3-5 [SIGNOR]
- Nucleosome: H4C1, H2BC4, H2AC20, H3-5 [SIGNOR]
- Nucleosome: H4C1, H2BC4, H2AC18, H3-5 [SIGNOR]
- Nucleosome: H4C1, H2BC4, H3-5, H2AC25 [SIGNOR]
- Nucleosome: H4C1, H2BC4, H3-5, H2AC21 [SIGNOR]
- Nucleosome: H4C1, H2BC4, H3-5, H2AC12 [SIGNOR]
- Nucleosome: H4C1, H2BC4, H3-5, H2AC14 [SIGNOR]
- Nucleosome: H2AC4, H4C1, H2BC4, H3C15 [SIGNOR]
- Nucleosome: H2AZ1, H4C1, H2BC4, H3C15 [SIGNOR]
- Nucleosome: H2AB1, H4C1, H2BC4, H3C15 [SIGNOR]
- Nucleosome: H2AB2, H4C1, H2BC4, H3C15 [SIGNOR]
- Nucleosome: H2AC7, H4C1, H2BC4, H3C15 [SIGNOR]
- Nucleosome: H4C1, H2BC4, H3C15, H2AZ2 [SIGNOR]
- Nucleosome: H4C1, H2BC4, H3C15, H2AC6 [SIGNOR]
- Nucleosome: H4C1, H2BC4, H3C15, H2AC1 [SIGNOR]
- Nucleosome: H2AC4, H3Y1, H4C1, H2BC21 [SIGNOR]
- Nucleosome: H2AZ1, H3Y1, H4C1, H2BC21 [SIGNOR]
- Nucleosome: H2AB1, H3Y1, H4C1, H2BC21 [SIGNOR]
- Nucleosome: H2AB2, H3Y1, H4C1, H2BC21 [SIGNOR]
- Nucleosome: H3Y1, H2AC7, H4C1, H2BC21 [SIGNOR]
- Nucleosome: H3Y1, H4C1, H2BC21, H2AZ2 [SIGNOR]
- Nucleosome: H3Y1, H4C1, H2BC21, H2AC6 [SIGNOR]
- Nucleosome: H3Y1, H4C1, H2BC21, H2AC1 [SIGNOR]
- Nucleosome: H2AC4, H3Y2, H4C1, H2BC21 [SIGNOR]
- Nucleosome: H2AZ1, H3Y2, H4C1, H2BC21 [SIGNOR]
- Nucleosome: H2AB1, H3Y2, H4C1, H2BC21 [SIGNOR]
- Nucleosome: H2AB2, H3Y2, H4C1, H2BC21 [SIGNOR]
- Nucleosome: H3Y2, H2AC7, H4C1, H2BC21 [SIGNOR]
- Nucleosome: H3Y2, H4C1, H2BC21, H2AZ2 [SIGNOR]
- Nucleosome: H3Y2, H4C1, H2BC21, H2AC6 [SIGNOR]
- Nucleosome: H3Y2, H4C1, H2BC21, H2AC1 [SIGNOR]
- Nucleosome: H2AC4, H4C1, H3C1, H2BC21 [SIGNOR]
- Nucleosome: H2AZ1, H4C1, H3C1, H2BC21 [SIGNOR]
- Nucleosome: H2AB1, H4C1, H3C1, H2BC21 [SIGNOR]
- Nucleosome: H2AC7, H4C1, H3C1, H2BC21 [SIGNOR]
- Nucleosome: H4C1, H3C1, H2BC21, H2AC6 [SIGNOR]
- Nucleosome: H4C1, H3C1, H2BC21, H2AC1 [SIGNOR]
- Nucleosome: H2AX, H4C1, H3-3A, H2BC21 [SIGNOR]
- Nucleosome: H4C1, H3-3A, H2BC21, H2AJ [SIGNOR]
- Nucleosome: H2AC4, H4C1, H3-4, H2BC21 [SIGNOR]
- Nucleosome: H2AZ1, H4C1, H3-4, H2BC21 [SIGNOR]
- Nucleosome: H2AB1, H4C1, H3-4, H2BC21 [SIGNOR]
- Nucleosome: H2AB2, H4C1, H3-4, H2BC21 [SIGNOR]
- Nucleosome: H2AC7, H4C1, H3-4, H2BC21 [SIGNOR]
- Nucleosome: H4C1, H3-4, H2BC21, H2AZ2 [SIGNOR]
- Nucleosome: H4C1, H3-4, H2BC21, H2AC6 [SIGNOR]
- Nucleosome: H4C1, H3-4, H2BC21, H2AC1 [SIGNOR]
- Nucleosome: H2AC4, H4C1, H2BC21, H3-7 [SIGNOR]
- Nucleosome: H2AZ1, H4C1, H2BC21, H3-7 [SIGNOR]
- Nucleosome: H2AB1, H4C1, H2BC21, H3-7 [SIGNOR]
- Nucleosome: H2AB2, H4C1, H2BC21, H3-7 [SIGNOR]
- Nucleosome: H2AC7, H4C1, H2BC21, H3-7 [SIGNOR]
- Nucleosome: H4C1, H2BC21, H3-7, H2AZ2 [SIGNOR]
- Nucleosome: H4C1, H2BC21, H3-7, H2AC6 [SIGNOR]
- Nucleosome: H4C1, H2BC21, H3-7, H2AC1 [SIGNOR]
- Nucleosome: H2AC4, H4C1, H2BC21, H3-5 [SIGNOR]
- Nucleosome: H2AZ1, H4C1, H2BC21, H3-5 [SIGNOR]
- Nucleosome: H2AB1, H4C1, H2BC21, H3-5 [SIGNOR]
- Nucleosome: H2AB2, H4C1, H2BC21, H3-5 [SIGNOR]
- Nucleosome: H2AC7, H4C1, H2BC21, H3-5 [SIGNOR]
- Nucleosome: H4C1, H2BC21, H3-5, H2AZ2 [SIGNOR]
- Nucleosome: H4C1, H2BC21, H3-5, H2AC6 [SIGNOR]
- Nucleosome: H4C1, H2BC21, H3-5, H2AC1 [SIGNOR]
- Nucleosome: H2AX, H4C1, H2BC21, H3C15 [SIGNOR]
- Nucleosome: H4C1, H2BC21, H3C15, H2AJ [SIGNOR]
- Nucleosome: H2AC4, H3Y1, H4C1, H2BC18 [SIGNOR]
- Nucleosome: H2AZ1, H3Y1, H4C1, H2BC18 [SIGNOR]
- Nucleosome: H2AB1, H3Y1, H4C1, H2BC18 [SIGNOR]
- Nucleosome: H2AB2, H3Y1, H4C1, H2BC18 [SIGNOR]
- Nucleosome: H3Y1, H2AC7, H4C1, H2BC18 [SIGNOR]
- Nucleosome: H3Y1, H4C1, H2BC18, H2AZ2 [SIGNOR]
- Nucleosome: H3Y1, H4C1, H2BC18, H2AC6 [SIGNOR]
- Nucleosome: H3Y1, H4C1, H2BC18, H2AC1 [SIGNOR]
- Nucleosome: H2AC4, H3Y2, H4C1, H2BC18 [SIGNOR]
- Nucleosome: H2AZ1, H3Y2, H4C1, H2BC18 [SIGNOR]
- Nucleosome: H2AB1, H3Y2, H4C1, H2BC18 [SIGNOR]
- Nucleosome: H2AB2, H3Y2, H4C1, H2BC18 [SIGNOR]
- Nucleosome: H3Y2, H2AC7, H4C1, H2BC18 [SIGNOR]
- Nucleosome: H3Y2, H4C1, H2BC18, H2AZ2 [SIGNOR]
- Nucleosome: H3Y2, H4C1, H2BC18, H2AC6 [SIGNOR]
- Nucleosome: H3Y2, H4C1, H2BC18, H2AC1 [SIGNOR]
- Nucleosome: H2AC4, H4C1, H3C1, H2BC18 [SIGNOR]
- Nucleosome: H2AZ1, H4C1, H3C1, H2BC18 [SIGNOR]
- Nucleosome: H2AB1, H4C1, H3C1, H2BC18 [SIGNOR]
- Nucleosome: H2AB2, H4C1, H3C1, H2BC18 [SIGNOR]
- Nucleosome: H2AC7, H4C1, H3C1, H2BC18 [SIGNOR]
- Nucleosome: H4C1, H3C1, H2BC18, H2AZ2 [SIGNOR]
- Nucleosome: H4C1, H3C1, H2BC18, H2AC6 [SIGNOR]
- Nucleosome: H4C1, H3C1, H2BC18, H2AC1 [SIGNOR]
- Nucleosome: H2AX, H4C1, H3-3A, H2BC18 [SIGNOR]
- Nucleosome: H4C1, H3-3A, H2BC18, H2AJ [SIGNOR]
- Nucleosome: H2AC4, H4C1, H3-4, H2BC18 [SIGNOR]
- Nucleosome: H2AZ1, H4C1, H3-4, H2BC18 [SIGNOR]
- Nucleosome: H2AB1, H4C1, H3-4, H2BC18 [SIGNOR]
- Nucleosome: H2AB2, H4C1, H3-4, H2BC18 [SIGNOR]
- Nucleosome: H2AC7, H4C1, H3-4, H2BC18 [SIGNOR]
- Nucleosome: H4C1, H3-4, H2BC18, H2AZ2 [SIGNOR]
- Nucleosome: H4C1, H3-4, H2BC18, H2AC6 [SIGNOR]
- Nucleosome: H4C1, H3-4, H2BC18, H2AC1 [SIGNOR]
- Nucleosome: H2AC4, H4C1, H2BC18, H3-7 [SIGNOR]
- Nucleosome: H2AZ1, H4C1, H2BC18, H3-7 [SIGNOR]
- Nucleosome: H2AB1, H4C1, H2BC18, H3-7 [SIGNOR]
- Nucleosome: H2AB2, H4C1, H2BC18, H3-7 [SIGNOR]
- Nucleosome: H2AC7, H4C1, H2BC18, H3-7 [SIGNOR]
- Nucleosome: H4C1, H2BC18, H3-7, H2AZ2 [SIGNOR]
- Nucleosome: H4C1, H2BC18, H3-7, H2AC6 [SIGNOR]
- Nucleosome: H4C1, H2BC18, H3-7, H2AC1 [SIGNOR]
- Nucleosome: H2AC4, H4C1, H2BC18, H3-5 [SIGNOR]
- Nucleosome: H2AZ1, H4C1, H2BC18, H3-5 [SIGNOR]
- Nucleosome: H2AB1, H4C1, H2BC18, H3-5 [SIGNOR]
- Nucleosome: H2AB2, H4C1, H2BC18, H3-5 [SIGNOR]
- Nucleosome: H2AC7, H4C1, H2BC18, H3-5 [SIGNOR]
- Nucleosome: H4C1, H2BC18, H3-5, H2AZ2 [SIGNOR]
- Nucleosome: H4C1, H2BC18, H3-5, H2AC6 [SIGNOR]
- Nucleosome: H4C1, H2BC18, H3-5, H2AC1 [SIGNOR]
- Nucleosome: H2AX, H4C1, H2BC18, H3C15 [SIGNOR]
- Nucleosome: H4C1, H2BC18, H3C15, H2AJ [SIGNOR]
- Nucleosome: H3Y1, H2AX, H4C1, H2BC20P [SIGNOR]

Subunit: H4C4 (part 2 of 5)